A lipid-related gene of Saccharomyces cerevisiae S288c (LIPID MAPS Proteome Database).

EC Number: 3.6.3.1
Catalytic Activity: ATP + H(2)O + phospholipid(Side 1) = ADP + phosphate + phospholipid(Side 2).
Function: This magnesium-dependent enzyme catalyzes the hydrolysis of ATP coupled with the transport of phospholipids. Required for protein transport from Golgi to vacuoles. {ECO:0000269 PubMed:12221123}.
Ptm: Phosphorylated by FPK1 and KIN82. {ECO:0000269 PubMed:15665377, ECO:0000269 PubMed:17330950, ECO:0000269 PubMed:18199685, ECO:0000269 PubMed:18407956, ECO:0000269 PubMed:19779198}.
Similarity: Belongs to the cation transport ATPase (P-type) (TC 3.A.3) family. Type IV subfamily. {ECO:0000305}.
Subcellular Location: Cell membrane {ECO:0000269 PubMed:12221123, ECO:0000269 PubMed:18199685}; Multi-pass membrane protein {ECO:0000269 PubMed:12221123, ECO:0000269 PubMed:18199685}.
Reactome pathways: Ion channel transport; Ion transport by P-type ATPases; Transmembrane transport of small molecules
GO function: ATP binding (IEA); cation-transporting ATPase activity (IEA); magnesium ion binding (IEA); phospholipid-translocating ATPase activity (IMP)
GO process: endocytosis (IMP); establishment or maintenance of cell polarity (IGI); intracellular protein transport (IGI); phospholipid translocation (IMP)
GO component: integral component of membrane (IEA); plasma membrane (IDA)
Domains: ATPase_P-typ_transduc_dom_A; Cation_transp_P_typ_ATPase; HAD-like domain; P-type ATPase, cytoplasmic domain N; P-type ATPase, phosphorylation site; P-type ATPase, subfamily IV; Phospholipid-transporting P-type ATPase

Name of this entry: DNF2, aminophospholipid-translocating P4-type ATPase DNF2 (Saccharomyces cerevisiae S288c).